Protein: PLN (phospholamban)
Species: Oryctolagus cuniculus
Database: PhosphoSitePlus regulatory sites
Protein type: Inhibitor; Membrane protein, integral
UniProt: P61015

Modified sites with a known effect (2):
- S16 phosphorylation: RSAIRRAsTIEMPQQ | domain Phospholamban | function: activity, induced | note: induces SERCA2 activity | PMID 21555709
- T17 phosphorylation: SAIRRAStIEMPQQA | domain Phospholamban | function: activity, induced | note: induces SERCA2 activity | PMID 21555709
